Organism: Pseudomonas aeruginosa PAO1
Location: Outer Membrane
General function: proteolysis, protein secretion by the type II secretion system, protein transport by the Sec complex
Specific function: endopeptidase activity, metalloendopeptidase activity

## Reactions
a protein + H2O => n a peptide
a protein + H2O => a peptide
an oligopeptide + H2O => a peptide

## Gene Ontology
Component: extracellular space
Function: endopeptidase activity; metalloendopeptidase activity
Process: proteolysis; protein secretion by the type II secretion system; protein transport by the Sec complex

Protein: LasA protease precursor staphylolytic protease preproenzyme LasA (lasA, PA1871)